MNXR170379: reaction in the MetaNetX namespace

Reaction: (2E)-geranial (MNXM1368412) + H(+) (MNXM1) + O2 (MNXM735438) + NADPH (MNXM738702) = NADP(+) (MNXM5) + (1E)-2,6-dimethylhepta-1,5-dien-1-yl formate (MNXM745500) + H2O (WATER)
Mass and charge balanced.

The same reaction in each source database:
- Rhea 54860: (2E)-geranial + NADPH + O2 + H(+) = (1E)-2,6-dimethylhepta-1,5-dien-1-yl formate + NADP(+) + H2O
